Organism: Pseudomonas aeruginosa PAO1
Location: Cytoplasmic
General function: regulation of transcription, DNA-templated
Specific function: DNA binding, sequence-specific DNA binding transcription factor activity, sequence-specific DNA binding

## Gene Ontology
Function: DNA binding; sequence-specific DNA binding transcription factor activity; sequence-specific DNA binding
Process: regulation of transcription, DNA-templated

Protein: probable transcriptional regulator (PA0306)